Category: Polyoma Virus SV40 ER Penetration Channel (VPEC)
Organism: Homo sapiens
Source: TCDB, family

Members (3):
- DNAJB12, DNAJB14, KIF5B